Regulator: UBE2V1 (ubiquitin conjugating enzyme E2 V1)
Species: Homo sapiens
Database: CollecTRI2
Regulator class: candidate transcription cofactor
Content: signed links from curated resources and from text mining of abstracts (ExTRI2); counts in brackets are statements of an increase or a decrease

Activated targets (12):
- MAP4K5 (mitogen-activated protein kinase kinase kinase kinase 5): ExTRI2 (2 up, 0 down); PMID 12591926
- ADAM17 (ADAM metallopeptidase domain 17): ExTRI2 (3 up, 0 down); PMID 29069608
- MAPK9 (mitogen-activated protein kinase 9): ExTRI2 (2 up, 0 down); PMID 12591926
- TCF3 (transcription factor 3): ExTRI2; PMID 2157873
- CAT (catalase): ExTRI2; PMID 9305758
- BCL2 (BCL2 apoptosis regulator): ExTRI2; PMID 17041755
- ACTA1 (actin alpha 1, skeletal muscle): ExTRI2; PMID 27881486
- MMP1 (matrix metallopeptidase 1): ExTRI2; PMID 25022892, 28351416
- CXCL1 (C-X-C motif chemokine ligand 1): ExTRI2; PMID 29662619
- MAP3K7 (mitogen-activated protein kinase kinase kinase 7): ExTRI2 (2 up, 0 down); PMID 16081424, 26285145
- AKT1 (AKT serine/threonine kinase 1): ExTRI2; PMID 34503444, 31827405
- FOS (Fos proto-oncogene, AP-1 transcription factor subunit): ExTRI2 (6 up, 0 down); PMID 9305758, 11752188, 9705497, 9418904

Repressed targets (3):
- BCL2L11 (BCL2 like 11): ExTRI2 (0 up, 2 down); PMID 31827405
- EGFR (epidermal growth factor receptor): ExTRI2; PMID 20420830
- FOXO1 (forkhead box O1): ExTRI2 (0 up, 2 down); PMID 31827405

Targets with no sign in the literature, given a positive sign by the database's default rules (2):
- UBE2N (ubiquitin conjugating enzyme E2 N): ExTRI2; PMID 16129784
- SMAD1 (SMAD family member 1): ExTRI2; PMID 28771228
